MAML1 (mastermind-like 1 (Drosophila))
Signalling relations curated in SPIKE. Organism: Homo sapiens.

- Member of: MAML1-RBPJ (complex); MAML (family)
- Upstream: FOXO1 activates (+) the regulation of the regulation of HES1 by NOTCH1 by MAML1-RBPJ by indirect, acting on MAML1. By inhibiting the formation of the comlex between RBPJ and its co-repressor smrt(ncor2) [van der Vos 2008, PMID 18391971]
- Downstream: MAML1 activates (+) the regulation of HES5 by notch1-rbpsuh by physical interaction, acting on RBPJ [Bray 2006, PMID 16921404]
- Interacts with: RBPJ (Y2H) [PMID 16921404, 17145710]; NOTCH4 [PMID 11101851]; NOTCH2 [PMID 11101851]; NOTCH3 [PMID 11101851]; NOTCH1 (IP) [PMID 11101851, 16713569]